# PPP2R3A
Organism: Homo sapiens
Identifier: Q06190
Protein name: Serine/threonine-protein phosphatase 2A regulatory subunit B'' subunit alpha

Regulation collected from pathway and interaction resources:
1. Signalling regulators without a cited paper, each acts on PPP2R3A: ATR [iPTMnet]
2. AR (Androgen receptor) regulates transcription of PPP2R3A [HTRIdb; PMID 20610535]
3. Binding partners, no direction known: ATXN7L2 [HPRD, SPIKE; PMID 16713569]; PPP2R1A [HINT, MPPI, SPIKE; PMID 10629059, 17055435, 26496610, 28330616, 33961781, 16713569]; PPP2R3A [HINT, HPRD; PMID 23752926, 8392071]; RBL1 [HPRD, SPIKE; PMID 9927208, 16713569]

Intercellular roles and location: intracellular
NetPath pathways: Epidermal growth factor receptor (EGFR)